Equation: L-cysteinolate + 2 NAD(+) + H2O = L-cysteate + 2 NADH + 3 H(+)
Left side:
- L-cysteinolate [L-cysteinolate zwitterion]: CHEBI:747587; formula C3H9NO4S, charge 0
- H2O [water]: CHEBI:15377; formula H2O, charge 0; SMILES O
- 2 x NAD(+) [NAD(1−)]: CHEBI:57540; formula C21H26N7O14P2, charge -1; SMILES NC(=O)c1ccc[n+]([C@@H]2O[C@H](COP(=O)([O-])OP(=O)([O-])OC[C@H]3O[C@@H](n4cnc5c(N)ncnc54)[C@H](O)[C@@H]3O)[C@@H](O)[C@H]2O)c1
Right side:
- L-cysteate [L-cysteate(1−)]: CHEBI:58090; formula C3H6NO5S, charge -1; SMILES [NH3+][C@@H](CS(=O)(=O)[O-])C(=O)[O-]
- 2 x NADH [NADH(2−)]: CHEBI:57945; formula C21H27N7O14P2, charge -2; SMILES NC(=O)C1=CN([C@@H]2O[C@H](COP(=O)([O-])OP(=O)([O-])OC[C@H]3O[C@@H](n4cnc5c(N)ncnc54)[C@H](O)[C@@H]3O)[C@@H](O)[C@H]2O)C=CC1
- 3 x H(+) [hydron]: CHEBI:15378; formula H, charge 1; SMILES [H+]
Status: approved, chemically balanced.

Literature: PMID:41404639, PMID:41391761

Enzyme classification: EC 1.1.1.446, Oxidoreductases; Acting on the CH-OH group of donors; With NAD(+) or NADP(+) as acceptor
Cross-references: MetaCyc RXN-25869
Comment: Multi-step reaction: RHEA:87839 and RHEA:87843
Rhea entry RHEA:87203.
